MNXR137319: Acyl-coenzyme A oxidase

Reaction: trans-2-C181-CoA (MNXM13074) + H2O2 (MNXM732620) = octadecanoyl-9-ene-CoA (MNXM6364) + O2 (MNXM735438)
Not balanced or not checked.
Compounds:
- trans-2-C181-CoA (MNXM13074; seedM:cpd16837)
- H2O2 (MNXM732620; chebi:16240), H2O2, charge 0, SMILES [H]OO[H]
- octadecanoyl-9-ene-CoA (MNXM6364; seedM:cpd16824)
- O2 (MNXM735438; chebi:15379), O2, charge 0, SMILES O=O

The same reaction in each source database:
- ModelSEED rxn13058 (Acyl-coenzyme A oxidase; POX1_10): O2 + octadecanoyl-9-ene-CoA = H2O2 + trans-2-C181-CoA
